atg-5-atg-12-atg-16.1 complex
Organism: Caenorhabditis elegans
Complex Portal accession: CPX-3865

Essential for autophagy during nutrient deprivation, a catabolic process that sequesters undesired cellular material into autophagosomes for delivery to lysosomes for degradation. May promote autophagosome formation. Functions as an E3-like enzyme in the lgg-1 (Q09490) conjugation system. The atg-5-atg-12-atg-16.1 (CPX-3865), atg-5-atg-12-atg-16.2 (CPX-3866) and atg-5-atg-12-atg-16.1-atg-16.2 (CPX-3863) complexes target the autophagic membrane via the atg-5-atg-16.1 and/or atg-5-atg-16.2 complex moieties and then recruits an atg-3:lgg-1 thioester intermediate via the interaction between atg-3 (Q9N369) and atg-12/lgg-3 (Q10931). The ATG12-ATG5 complex (CPX-3864) conjugate facilitates the transfer reaction of lgg-1 (Q09490) from atg-3 to phosphatidylethanolamine (PE) through a reorganization of the catalytic centre of the E2-like enzyme atg-3 (Q9N369). The C-terminal glycine of lgg-1is then conjugated to the amine moiety of PE. The roles of atg-16.1 (Q19124) and atg-16.2 (Q09406), which have no E3-like activity appears to be to target the ATG12-ATG5 conjugate to the autophagic membranes. lgg-1-PE/ATG12-ATG5 complexes form homogeneous oligomers, comprising two to four subunits. Atg-16.1 and/or atg-16.2 may then act to reorganize lgg-1-PE/ATG12-ATG5 oligomers to form a continuous, flat protein layer with meshwork-like architecture on membranes.

Gene Ontology: macroautophagy (GO:0016236); phagophore assembly site membrane (GO:0034045); Atg12-Atg5-Atg16 complex (GO:0034274); autophagosome assembly (GO:0000045)

Components:
lgg-3 (Ubiquitin-like protein atg-12, UniProt Q10931)
atg-16.1 (Autophagic-related protein 16.1, UniProt Q19124)
atg-5 (Autophagy-related protein 5, UniProt Q3V5I7)

Evidence: biological system reconstruction evidence based on inference from background scientific knowledge used in manual assertion (ECO:0005547)
References: PMID 24185444